Organism: Homo sapiens

Components:
- ATG12 (Ubiquitin-like protein ATG12, UniProt O94817)
- TECPR1 (Tectonin beta-propeller repeat-containing protein 1, UniProt Q7Z6L1)
- ATG5 (Autophagy protein 5, UniProt Q9H1Y0)

PDB structures: 4tq1
hu.MAP: huMAP3_04382.1
Evidence: biological system reconstruction evidence based on inference from background scientific knowledge used in manual assertion (ECO:0005547)
References: PMID 25787994

Complex: ATG5-ATG12-TECPR1 complex
Complex Portal accession: CPX-358

Essential for autophagy during nutrient deprivation, a catabolic process that sequesters undesired cellular material into autophagosomes for delivery to lysosomes for degradation. Once autophagosome formation is completed, the autophagosome docks lysosomes in order to degrade cellular cargoes by fusion. At this point, the surrounding acidic condition drives ATG5 to change its binding partner from ATG16L1 to TECPR1. Binding of the ATG12-ATG5 conjugate to a region of TECPR1 frees an auto-inhibition of the PH domain within this protein. This domain is then freed to attach to a phosphatidylinositol 3-phosphate molecule of the autophagosomal membrane, thus tethering the autophagosome to a lysosome. These 2 vesicles will then undergo SNARE-mediated fusion to form an autolysosome.

Properties: ATG12 is constitutively conjugated to ATG5, via a glycyl-lysine isopeptide.

Gene Ontology: protein-containing complex (GO:0032991); macroautophagy (GO:0016236); regulation of autophagosome maturation (GO:1901096); phosphatidylinositol-3-phosphate binding (GO:0032266)